# Principal piece
Organism: Homo sapiens
Source: HPA subcellular, main location

Members (18):
ADAM32, C2CD6, CATSPER1, CFAP58, DCST1, DNAH10, EPHA7, GRK1, ODAD3, ODF4, ROPN1, ROPN1B, SPATA20, SPMAP2L, STPG2, TTC29, TUBG1, TULP4